Cholestanols
Danio rerio, Comparative Toxicogenomics Database, MeSH D002777

Cholestanols results in increased activity of protein:
- nr1i2 (PMID 15718292)

Interactions in context:
- Cholestanols binds to and results in increased activity of NR1H4 protein (PMID 21291553)
